Causal activity model. Organism: Homo sapiens.

1. molecular adaptor activity, enabled by TBC1D31 [direct assay: PMID 33934390]
   input: OFD1 [PMID 33934390]
   occurs in: ciliary basal body [PMID 33934390]
   part of: cilium assembly [PMID 33934390]
   is causally upstream of step 4 (OFD1 molecular adaptor activity) [mutant phenotype: PMID 33934390]
2. calcium,diacylglycerol-dependent serine/threonine kinase activity, enabled by PRKCA [mutant phenotype: PMID 33934390]
   input: OFD1 [PMID 33934390]
   occurs in: ciliary basal body [PMID 33934390]
   directly positively regulates (+) step 3 (PJA2 ubiquitin protein ligase activity) [mutant phenotype: PMID 33934390]
3. ubiquitin protein ligase activity, enabled by PJA2 [direct assay: PMID 33934390]
   input: OFD1 [PMID 33934390]
   occurs in: ciliary basal body [PMID 33934390]
   part of: proteasome-mediated ubiquitin-dependent protein catabolic process [PMID 33934390]
   directly negatively regulates (-) step 4 (OFD1 molecular adaptor activity)
4. molecular adaptor activity, enabled by OFD1 [mutant phenotype: PMID 19800048]
   input: IFT88 [PMID 20230748]
   occurs in: ciliary basal body [PMID 33934390]
   part of: cilium assembly [PMID 33934390]

Gene products: IFT88, OFD1, PJA2, PRKCA, TBC1D31

Model: TBC1D31/PJA2 complex controls primary ciliogenesis through PKA-directed OFD1 ubiquitylation (Human)